Equation: coenzyme B + 2 oxidized coenzyme F420-(gamma-L-Glu)(n) + coenzyme M + 2 reduced [2Fe-2S]-[ferredoxin] + 4 H(+) = coenzyme M-coenzyme B heterodisulfide + 2 reduced coenzyme F420-(gamma-L-Glu)(n) + 2 oxidized [2Fe-2S]-[ferredoxin]
Left side:
- coenzyme B [coenzyme B(3−)]: CHEBI:58596; formula C11H19NO7PS, charge -3; SMILES C[C@@H](OP(=O)([O-])[O-])[C@H](NC(=O)CCCCCCS)C(=O)[O-]
- coenzyme M [coenzyme M(1−)]: CHEBI:58319; formula C2H5O3S2, charge -1; SMILES O=S(=O)([O-])CCS
- 2 x oxidized coenzyme F420-(gamma-L-Glu)(n): POLYMER:12939; formula C19H19N3O12P(C5H6NO3)n, charge (-3)(-1)n; polymer of CHEBI:133980
- 2 x reduced [2Fe-2S]-[ferredoxin]: GENERIC:10001; reactive part [2Fe-2S](1+) (CHEBI:33738)
- 4 x H(+) [hydron]: CHEBI:15378; formula H, charge 1; SMILES [H+]
Right side:
- coenzyme M-coenzyme B heterodisulfide [CoM-S-S-CoB(4−)]: CHEBI:58411; formula C13H22NO10PS3, charge -4; SMILES C[C@@H](OP(=O)([O-])[O-])[C@H](NC(=O)CCCCCCSSCCS(=O)(=O)[O-])C(=O)[O-]
- 2 x reduced coenzyme F420-(gamma-L-Glu)(n): POLYMER:14378; formula C19H22N3O12P(C5H6NO3)n, charge (-2)(-1)n; polymer of CHEBI:139511
- 2 x oxidized [2Fe-2S]-[ferredoxin]: GENERIC:10000; reactive part [2Fe-2S](2+) (CHEBI:33737)
Status: approved, chemically balanced.

Enzymes curated in Swiss-Prot (3 proteins, 1 organisms):
- Methanosarcina acetivorans (strain ATCC 35395 / DSM 2834 / JCM 12185 / C2A): hdrB2 (Q8TIB8; experimental; PMID:28174314); hdrC2 (Q8TIB9; experimental; PMID:28174314); hdrA2 (Q8TM02; experimental; PMID:28174314)

Literature: PMID:28174314

Enzyme classification: EC 1.8.98.4, coenzyme F420:CoB-CoM heterodisulfide,ferredoxin reductase
Cross-references: MetaCyc RXN-18528; KEGG R11928
Rhea entry RHEA:55744.
